MNXR164485: reaction in the MetaNetX namespace

Reaction: H(+) + a soluble [acyl-carrier protein] + mupirocin P = mupirocin P-[acp] + H2O
Mass and charge balanced.
Compounds:
- H(+) (MNXM1; mnx:PROTON), H, charge 1, SMILES [H+]
- a soluble [acyl-carrier protein] (MNXM740695; metacycM:ACP), C14H25N3O8PS*2, charge -1, SMILES [*]N[C@@H](COP(=O)([O-])OCC(C)(C)[C@@H](O)C(=O)NCCC(=O)NCCS)C([*])=O
- mupirocin P (MNXM819128; metacycM:CPD-21469), C26H41O10, charge -1, SMILES C/C(=C\C(=O)OCCCCCCCCC(=O)[O-])C[C@@H]1OC[C@](O)(CC2OC2[C@@H](C)[C@H](C)O)[C@@H](O)C1=O
- mupirocin P-[acp] (MNXM743943; metacycM:MupU-Product), C40H65N3O17PS*2, charge -1, SMILES [*]N[C@@H](COP(=O)([O-])OCC(C)(C)[C@@H](O)C(=O)NCCC(=O)NCCSC(=O)CCCCCCCCOC(=O)/C=C(\C)C[C@@H]1OC[C@](O)(CC2OC2[C@@H](C)[C@H](C)O)[C@@H](O)C1=O)C([*])=O
- H2O (WATER; mnx:WATER), H2O, charge 0, SMILES [H]O[H]
EC numbers: 3.1.2.M5

The same reaction in each source database:
- MetaCyc RXN-19864: mupirocin P-[acp] + H2O => mupirocin P + a soluble [acyl-carrier protein] + H+
